# hydrogen:ferricytochrome-c3 oxidoreductase
KEGG reaction R04015

[Equation]
2 Ferricytochrome c3 + Hydrogen <=> 2 Ferrocytochrome c3 + 2 H+

[Compounds]
H+ (C00080, H)
Hydrogen (C00282, H2)
Ferricytochrome c3 (C02682)
Ferrocytochrome c3 (C02684)

[Enzymes]
cytochrome-c3 hydrogenase (EC 1.12.2.1)

[Cross-references]
RHEA: 20628
